A KEGG ortholog group

Functional classification:
  KEGG Orthology (KO) > Brite Hierarchies > Protein families: genetic information processing > Ribosome biogenesis
  Enzymes > 2. Transferases > 2.1  Transferring one-carbon groups > 2.1.1  Methyltransferases > 2.1.1.186  this ortholog
  Ribosome biogenesis > Prokaryotic type > rRNA modification factors > 23S rRNA modification factors

The ortholog described above: 23S rRNA (cytidine2498-2'-O)-methyltransferase
KEGG ortholog K06968
Symbol: rlmM
EC: 2.1.1.186

Genes in model organisms:
  Escherichia coli K-12 MG1655: rlmM
  Pseudomonas aeruginosa PAO1: PA1563

Cross-references:
  COG: COG2933
  GO: 0070677

References:
  Purta E et al. YgdE is the 2'-O-ribose methyltransferase RlmM specific for nucleotide C2498 in bacterial 23S rRNA. Mol Microbiol 72:1147-58 (2009) doi:10.1111/j.1365-2958.2009.06709.x
